# Dihydroorotase (pyrC, b1062, UniProt P05020); also called DHOase

Organism: Escherichia coli K-12 MG1655
EC: 3.5.2.3
Location: Cytoplasmic
General function: Involved in hydrolase activity
Specific function: (S)-dihydroorotate + H(2)O = N-carbamoyl-L- aspartate

## Reactions
N-carbamoyl-L-aspartate + Hydrogen ion => Water + 4,5-Dihydroorotic acid

## Metabolites
4,5-Dihydroorotic acid; Hydrogen ion; N-carbamoyl-L-aspartate; Ureidosuccinic acid; Water

## Gene Ontology
Function: catalytic activity; dihydroorotase activity; hydrolase activity; hydrolase activity, acting on carbon-nitrogen (but not peptide) bonds; hydrolase activity, acting on carbon-nitrogen (but not peptide) bonds, in cyclic amides
Process: cellular aromatic compound metabolic process; cellular metabolic process; metabolic process; nucleobase metabolic process; pyrimidine base biosynthetic process; pyrimidine base metabolic process

## References
PMID 2876892, PMID 9278503, PMID 1671037, PMID 16738553, PMID 9298646, PMID 8905232, PMID 11401542, PMID 2885307